Category: Cytoplasmic bodies
Organism: Homo sapiens
Source: HPA subcellular, main location

Members (29):
1. AGO1, AGO2, AGO3, AGO4, BTBD1, CMA1, CNOT9, DCP1A, DDX6, EDC3, EDC4, FLG, KCNG3, KCNQ5, KCTD8, LINGO2, LMNTD2, LSM1, LSM14A, MAN2A2, MAP1LC3C, MOBP, PATL1, PIWIL3, SERPINB1, SMG5, SNCAIP, TDRD7, ZC3H12A